Vitamin B6 (pyridoxine) biosynthesis in Acetobacter fabarum
Subsystem of Ankrah2021 - Genome scale metabolic model of Drosophila gut microbe Acetobacter fabarum (BioModels MODEL2002040002), a genome-scale metabolic model of Acetobacter fabarum. It holds 7 reactions and 6 genes.

1. Erythrose 4-phosphate dehydrogenase (E4PD), EC 1.2.1.12, 1.2.1.72
   D-Erythrose 4-phosphate + H2O + NAD+ → 4-Phospho-D-erythronate + 2 H+ + NADH  (cytoplasm)
   Genes: HK20_07165

2. Erythronate 4-phosphate (4per) dehydrogenase (PERD), EC 1.1.1.290
   4-Phospho-D-erythronate + NAD+ ⇌ H+ + NADH + 2-Oxo-3-hydroxy-4-phosphobutanoate  (cytoplasm)

3. O-Phospho-4-hydroxy-L-threonine:2-oxoglutarate aminotransferase (OHPBAT), EC 2.6.1.52
   L-Glutamate + 2-Oxo-3-hydroxy-4-phosphobutanoate ⇌ 2-Oxoglutarate + O-Phospho-4-hydroxy-L-threonine  (cytoplasm)
   Genes: HK20_07240

4. Pyridoxine 5'-phosphate synthase (PDX5PS), EC 2.6.99.2
   1-deoxy-D-xylulose 5-phosphate + NAD+ + O-Phospho-4-hydroxy-L-threonine → CO2 + 2 H2O + H+ + NADH + Pyridoxine 5-phosphate + Phosphate  (cytoplasm)
   Genes: HK20_00100 and HK20_00095

5. Pyridoxine 5'-phosphate oxidase (PDX5POi), EC 1.4.3.5
   O2 + Pyridoxine 5-phosphate → Hydrogen peroxide + Pyridoxal 5-phosphate  (cytoplasm)
   Genes: HK20_01195

6. 4-Hydroxy-L-threonine synthase (4HTHRS), EC 4.2.3.1
   H2O + O-Phospho-4-hydroxy-L-threonine → 4-Hydroxy-L-threonine + Phosphate  (cytoplasm)
   Genes: HK20_11440

7. Pyridoxamine 5'-phosphate oxidase (PYAM5PO), EC 1.4.3.5
   H2O + O2 + Pyridoxamine 5-phosphate → Hydrogen peroxide + Ammonium + Pyridoxal 5-phosphate  (cytoplasm)
   Genes: HK20_01195

Genes: HK20_00100, HK20_00095, HK20_07165, HK20_07240, HK20_11440, HK20_01195